Organism: Pseudomonas aeruginosa PAO1
Location: Cytoplasmic Membrane
General function: chemotaxis, response to stimulus, signal transduction, chemotaxis, response to amino acid
Specific function: signal transducer activity, protein binding, amino acid binding

## Gene Ontology
Component: integral component of membrane; membrane
Function: signal transducer activity; protein binding; amino acid binding
Process: chemotaxis; response to stimulus; signal transduction; chemotaxis; response to amino acid

Protein: chemotactic transducer PctC (pctC, PA4307)